Prxl2a (MGI:MGI:1917814)
Organism: Mus musculus
Type: Gene Ontology causal activity model

Other statements:
- Prxl2a (located in mitochondrion) [high throughput direct assay: PMID 18614015]